a 6-(N-acetyl-alpha-D-glucosaminyl)-1-phosphatidyl-1D-myo-inositol (cpd39945) in ModelSEED biochemistry

formula C19H29NO18PR2, charge -1; SMILES *C(=O)OC[C@H](COP(=O)([O-])O[C@@H]1[C@H](O)[C@H](O)[C@@H](O)[C@H](O)[C@H]1O[C@H]1O[C@H](CO)[C@@H](O)[C@H](O)[C@H]1NC(C)=O)OC(*)=O

Synonyms: (1R,2R,3S,4R,5R,6R)-2-[(2-acetamido-2-deoxy-alpha-D-glucopyranosyl)oxy]-3,4,5,6-tetrahydroxycyclohexyl 2,3-bis(alkanoyloxy)propyl phosphate

ChEBI 57265

Formed in:
- UDP-N-acetylglucosamine + L-1-phosphatidyl-inositols <=> UDP + H+ + a 6-(N-acetyl-alpha-D-glucosaminyl)-1-phosphatidyl-1D-myo-inositol (rxn48933)
Consumed in:
- H2O + a 6-(N-acetyl-alpha-D-glucosaminyl)-1-phosphatidyl-1D-myo-inositol <=> Acetate + D-Glucosaminylphosphatidylinositol (rxn48701)